Reaction: H(+) (MNXM1) + 5-Oxoavermectin "1a" aglycone (MNXM6934) + NADPH (MNXM738702) = Avermectin B1a aglycone (MNXM5626) + NADP(+) (MNXM5)
Mass and charge balanced.
Compounds:
- H(+) (MNXM1; mnx:PROTON), H, charge 1, SMILES [H+]
- 5-Oxoavermectin "1a" aglycone (MNXM6934; chebi:138814), C34H46O8, charge 0, SMILES CCC(C)[C@H]1O[C@]2(C=C[C@@H]1C)C[C@@H]1C[C@@H](C/C=C(\C)[C@@H](O)[C@@H](C)/C=C/C=C3\CO[C@@H]4C(=O)C(C)=C[C@@H](C(=O)O1)[C@]34O)O2
- NADPH (MNXM738702; chebi:57783), C21H26N7O17P3, charge -4, SMILES NC(=O)C1=CN([C@@H]2O[C@H](COP(=O)([O-])OP(=O)([O-])OC[C@H]3O[C@@H](N4C=NC5=C4N=CN=C5N)[C@H](OP(=O)([O-])[O-])[C@@H]3O)[C@@H](O)[C@H]2O)C=CC1
- Avermectin B1a aglycone (MNXM5626; chebi:29535), C34H48O8, charge 0, SMILES CCC(C)[C@H]1O[C@]2(C=C[C@@H]1C)C[C@@H]1C[C@@H](C/C=C(\C)[C@@H](O)[C@@H](C)/C=C/C=C3\CO[C@@H]4[C@H](O)C(C)=C[C@@H](C(=O)O1)[C@]34O)O2
- NADP(+) (MNXM5; chebi:58349), C21H25N7O17P3, charge -3, SMILES NC(=O)C1=CC=C[N+]([C@@H]2O[C@H](COP(=O)([O-])OP(=O)([O-])OC[C@H]3O[C@@H](N4C=NC5=C4N=CN=C5N)[C@H](OP(=O)([O-])[O-])[C@@H]3O)[C@@H](O)[C@H]2O)=C1

The same reaction in each source database:
- KEGG: 5-Oxoavermectin ''1a'' aglycone + NADPH + H+ <=> Avermectin B1a aglycone + NADP+
- ModelSEED: NADPH + H+ + 5-Oxoavermectin ''1a'' aglycone = NADP + Avermectin B1a aglycone

Names: R06473

Source identifiers: KEGG R06473, ModelSEED rxn04334
MetaNetX MNXR110278
